RBM25 (RNA binding motif protein 25)
Homo sapiens, PhosphoSitePlus regulatory sites

Protein type: RNA splicing; RNA-binding; Spliceosome
UniProt: P49756

Modified sites with a known effect (2):
- K77 monomethylation: DHPGLKAkENDENCG | function: molecular association, regulation | protein binding: L3MBTL iso4 (induced) | PMID 23583077
- K77 methylation: DHPGLKAkENDENCG | function: molecular association, regulation | protein binding: SFRS2 (disrupted) | note: promotes inclusion of alternatively spliced exons | PMID 28655759
